MNXR148678: acyl/alkyl-DHAP reductase

Reaction: NADP(+) + a 1-alkyl-sn-glycerol 3-phosphate = NADPH + a 1-alkyl-glycerone 3-phosphate
Not balanced or not checked.
EC numbers: 1.1.1.101 (acylglycerone-phosphate reductase)

The same reaction in each source database:
- MetaCyc RXN-17728 (acyl/alkyl-DHAP reductase): a 1-alkyl-sn-glycerol 3-phosphate + NADP+ <= a 1-alkyl-glycerone 3-phosphate + NADPH + H+
- ModelSEED rxn42247 (acyl/alkyl-DHAP reductase): NADP + 1-Alkyl-glycerol-3-phosphate = NADPH + H+ + 1-alkyl-glycerone 3-phosphate
